Models for the roles of Scribble in organizing molecular interactomes involved in synaptogenesis, epithelial polarity, and adhesion, and growth regulation
Scribble: A master scaffold in polarity, adhesion, synaptogenesis, and proliferation. Teresa T. Bonello, et al. J Cell Biol. 2019 Mar 4;218(3):742-756. PMC6400555, F3

Models for the roles of Scribble in organizing molecular interactomes involved in synaptogenesis, epithelial polarity, and adhesion, and growth regulation. (A) Cell adhesion molecules (Nrx/Nrg and N-Cad/β-Cat) are required for maintaining synaptic architecture and regulating neurotransmitter release. Both types of adhesion complexes interact with Scribble and β-PIX, facilitating localized Rac activity and F-actin polymerization. Polymerization of presynaptic actin is required for synaptic vesicle clustering and release from the active zone. Scribble also regulates trafficking of the NMDA receptor. (B) In the mature Drosophila ectoderm and imaginal disc epithelia Scribble localizes with Dlg and Lgl to the basolateral septate junctions. Scribble acts to antagonize aPKC and components of the adherens junction (AJ), excluding them from the basolateral domain. In turn, Scribble is antagonized by the apical polarity protein Crb. In cultured mammalian epithelial cells, Scribble regulates AJ and tight junction (TJ) organization, by stabilizing Ecad at the adherens junction via effects on p120 and via myosin stabilization mediated by DLC3. (C) Planar polarity, polarity across an epithelial sheet, is required for a number of processes, from sensory hair orientation to limb bud elongation. Core PCP proteins are asymmetrically localized and are conserved from Drosophila to mammals (vertebrate gene names in brackets). Vang and Fz localize to opposing sides of the cell, respectively, and form heterodimers between cells (). Scribble can physically interact with Vang as well as its vertebrate equivalent. Par3 is suggested to localize Vangl through an unknown mechanism. (D) Scribble interacts with several components of the Hippo signaling pathway, including the apical scaffold (Fat1) and the core kinase cassette (Mst1/2, Lats1/2). As a result, Scribble acts to restrain YAP and TAZ activity, transcriptional effectors of the Hippo cascade that control gene expression programs required for cell stemness, proliferation, survival, and EMT.

Candidate Homo sapiens genes, from OCR of the figure and alias matching: DLG1, SCRIB, PAK3, DLG5, RHO, FAT1, MST1, LATS1, LATS2
